methylbutenol (cpd23961) in ModelSEED biochemistry

formula C5H10O, charge 0, mass 86.0; SMILES C=CC(C)(C)O; InChIKey HNVRRHSXBLFLIG-UHFFFAOYSA-N

Synonyms: 1,1-Dimethyl-2-propen-1-ol; 1,1-Dimethyl-2-propenol; 1,1-Dimethyl-2-propenyl alcoho; 1,1-Dimethylallyl alcohol; 1-dimethyl-2-propenol; 1-dimethylallyl alcohol; 2-Methyl-2-hydroxy-3-butene; 2-Methyl-3-buten-2-ol

MetaCyc CPD-13614; ChEBI 132752

Formed in:
- H2O + DMAPP => PPi + methylbutenol (rxn23076)
- NADPH + O2 + H+ + 2-methyl-2-butanol => 2 H2O + NADP + methylbutenol (rxn41085, EC 1.14.19.48)
Consumed in:
- NADP + methylbutenol <=> NADPH + H+ + (E)-2-penten-1-al (rxn35982, EC 1.1.1.71)
- NAD + methylbutenol <=> NADH + H+ + (E)-2-penten-1-al (rxn35983, EC 1.1.1.71)
- NADP + H+ + methylbutenol <=> NADPH + pentanal (rxn35990, EC 1.1.1.71)
- NAD + H+ + methylbutenol <=> NADH + pentanal (rxn35991, EC 1.1.1.71)